pcdh10a (ZFIN:ZDB-GENE-020731-1)
GO-CAM causal activity model. Organism: Danio rerio.

Annotated activities:
- pcdh10a acts causally upstream of or within melanocyte migration [mutant phenotype: PMID 29604249]